References for The Self-Assembled Peptide Anion Channel (SAP-ACh) Family (TC 1.D.213)
============================================================

Davis, J.T., P.A. Gale, and R. Quesada. (2020). Advances in anion transport and supramolecular medicinal chemistry. Chem Soc Rev. [Epub: Ahead of Print]
Jentzsch, A.V. and S. Matile. (2015). Anion transport with halogen bonds. Top Curr Chem 358: 205-239.
Ren, C., F. Zeng, J. Shen, F. Chen, A. Roy, S. Zhou, H. Ren, and H. Zeng. (2018). Pore-Forming Monopeptides as Exceptionally Active Anion Channels. J. Am. Chem. Soc. 140: 8817-8826.